MNXR197503: reaction in the MetaNetX namespace

Reaction: holomycin + H2O2 = dithioholomycin + O2
Mass and charge balanced.
Compounds:
- holomycin (MNXM1100409; chebi:156451), C7H6N2O2S2, charge 0, SMILES CC(=O)NC1=C2SSC=C2NC1=O
- H2O2 (MNXM732620; chebi:16240), H2O2, charge 0, SMILES [H]OO[H]
- dithioholomycin (MNXM1368589; metacycM:CPD-18199), C7H8N2O2S2, charge 0, SMILES CC(=O)NC1=C(S)/C(=C\S)NC1=O
- O2 (MNXM735438; chebi:15379), O2, charge 0, SMILES O=O
EC numbers: 1.8.3.M1

The same reaction in each source database:
- MetaCyc RXN-16870: dithioholomycin + dioxygen => holomycin + hydrogen peroxide
